CMP-3-deoxy-D-manno-octulosonate biosynthesis in Vibrio cholerae serotype O1 (strain ATCC 39315 / El Tor Inaba N16961)

Class: Nucleotide-sugar biosynthesis

Sub-pathway: CMP-3-deoxy-D-manno-octulosonate from 3-deoxy-D-manno-octulosonate and CTP
Step 1 of 1: 3-deoxy-manno-octulosonate cytidylyltransferase, gene kdsB (VC_1875), UniProt Q9KQX2, EC 2.7.7.38
  3-deoxy-alpha-D-manno-oct-2-ulosonate + CTP = CMP-3-deoxy-beta-D-manno-octulosonate + diphosphate [RHEA:23448]
  Location: Cytoplasm
  Function: Activates KDO (a required 8-carbon sugar) for incorporation into bacterial lipopolysaccharide in Gram-negative bacteria.
  Evidence for the pathway: by sequence model
